nitrous-oxide reductase
Rhea reaction RHEA:43108

Enzyme classification: EC 1.7.2.4, nitrous-oxide reductase
Equation: N2 + 2 Fe(III)-[cytochrome c] + H2O = nitrous oxide + 2 Fe(II)-[cytochrome c] + 2 H(+)
Left side:
- N2 [dinitrogen]: CHEBI:17997; formula N2, charge 0; SMILES N#N
- H2O [water]: CHEBI:15377; formula H2O, charge 0; SMILES O
- 2 x Fe(III)-[cytochrome c]: GENERIC:14399; reactive part Fe(3+) (CHEBI:29034)
Right side:
- nitrous oxide [dinitrogen oxide]: CHEBI:17045; formula N2O, charge 0; SMILES N#[N+][O-]
- 2 x Fe(II)-[cytochrome c]: GENERIC:10350; reactive part Fe(2+) (CHEBI:29033)
- 2 x H(+) [hydron]: CHEBI:15378; formula H, charge 1; SMILES [H+]
Reaction SMILES (left to right): N#N.[Fe+3].[Fe+3].[H]O[H]>>N#[N+][O-].[Fe+2].[Fe+2].[H+].[H+]
Status: approved, chemically balanced.
Gene Ontology function: GO:0050304 nitrous-oxide reductase activity
Cross-references: EcoCyc RXN-12130; MetaCyc RXN-12130; KEGG R02804

Enzymes curated in Swiss-Prot (14 proteins, 14 organisms):
- Stutzerimonas stutzeri (Pseudomonas stutzeri): nosZ, Nitrous-oxide reductase (P19573; experimental; PMID:3000778)
- Achromobacter cycloclastes: nosZ, Nitrous-oxide reductase (P94127; by sequence model)
- Bradyrhizobium diazoefficiens (strain JCM 10833 / BCRC 13528 / IAM 13628 / NBRC 14792 / USDA 110): nosZ, Nitrous-oxide reductase (Q89XJ6; by sequence model)
- Brucella melitensis biotype 1 (strain ATCC 23456 / CCUG 17765 / NCTC 10094 / 16M): nosZ, Nitrous-oxide reductase (Q8YBC6; by sequence model)
- Brucella suis biovar 1 (strain 1330): nosZ, Nitrous-oxide reductase (Q8FX16; by sequence model)
- Cupriavidus necator (strain ATCC 17699 / DSM 428 / KCTC 22496 / NCIMB 10442 / H16 / Stanier 337) (Ralstonia eutropha): nosZ, Nitrous-oxide reductase (Q59105; by sequence model)
- Desulfitobacterium nosdiversum: nosZ, Nitrous-oxide reductase (P0DXY7; physiological direction right-to-left; curator inference; PMID:40836093)
- Paracoccus denitrificans: nosZ, Nitrous-oxide reductase (Q51705; by sequence model)
- Pseudomonas aeruginosa: nosZ, Nitrous-oxide reductase (Q01710; by sequence model)
- Pseudomonas aeruginosa (strain ATCC 15692 / DSM 22644 / CIP 104116 / JCM 14847 / LMG 12228 / 1C / PRS 101 / PAO1): nosZ, Nitrous-oxide reductase (Q9HYL2; by sequence model)
- Pseudomonas fluorescens: nosZ, Nitrous-oxide reductase (Q9F0W4; by sequence model)
- Ralstonia nicotianae (strain ATCC BAA-1114 / GMI1000) (Ralstonia solanacearum): nosZ, Nitrous-oxide reductase (Q8XQB8; by sequence model)
- Rhizobium meliloti (strain 1021) (Ensifer meliloti) (Sinorhizobium meliloti): nosZ, Nitrous-oxide reductase (Q59746; by sequence model)
- Sporomusa acidovorans (strain ATCC 49682 / DSM 3132 / Mol): nosZ, Nitrous-oxide reductase (P0DXY8; physiological direction right-to-left; curator inference; PMID:40836093)

Literature: PMID:20422435, PMID:3000778, PMID:17027372
